Flavoxate
Homo sapiens, Comparative Toxicogenomics Database, MeSH D005422

Effects on cell and tissue processes:
- Flavoxate affects cellular calcium ion homeostasis, in Neurons, Cell Line, Tumor (PMID 34748853)
- [Flavoxate affects cellular calcium ion homeostasis] which results in increased abundance of Calcium, in Neurons, Cell Line, Tumor (PMID 34748853)
- Flavoxate results in decreased cellular metabolic process, in Neurons, Cell Line, Tumor (PMID 34748853)
- Flavoxate affects reactive oxygen species metabolic process, in Neurons, Cell Line, Tumor (PMID 34748853)
- [Flavoxate affects reactive oxygen species metabolic process] which results in decreased abundance of Reactive Oxygen Species, in Neurons, Cell Line, Tumor (PMID 34748853)
